Pathway figure: Regulatory roles of NLRP6 in metabolic disorders
Paper: NLR inflammasome pathways: key targets for pathogenesis and therapy of metabolic diseases. Jun Zhou, et al. Front Immunol. 2026 May 29;17(NA). PMC13257947, F5
Text mining of the figure suggests these Homo sapiens genes: TAB2, TAB3, NLRP6

Caption: Regulatory roles of NLRP6 in metabolic disorders. NLRP6 regulates intestinal barrier function, inflammatory responses, and gut microbiota homeostasis through inflammasome-dependent and inflammasome-independent pathways. In the inflammasome-dependent pathway, NLRP6 interacts with ASC to promote caspase-1 activation and processing of IL-1β and IL-18, leading to pyroptosis. In inflammasome-independent pathways, NLRP6 modulates NF-κB and MAPK signaling, mucus secretion, antimicrobial peptide production, and gut microbiota composition. Dysregulation of these mechanisms contributes to intestinal dysfunction, MASLD, and T2DM
